Postulated signalling pathway of miRNA-mediated regulation of iron transport in transgenic rice plants
Analysis of high iron rice lines reveals new miRNAs that target iron transporters in roots. Soumitra Paul, et al. J Exp Bot. 2016 Oct;67(19):5811-5824. PMC5066498, F11

Postulated signalling pathway of miRNA-mediated regulation of iron transport in transgenic rice plants. In TF plants, (1) during the milk stage of seed development, the higher abundance of iron in seeds induces signalling molecules (unknown) in roots, The signalling molecules may be (2) protein molecules (transcription factors) or (3) small RNAs which act as anti-miRNAs. (4) Signalling molecules in turn down-regulate four novel root-specific miRNAs, miR11, miR26, miR30, and miR31. (5) A lower abundance of miRNAs activates the transcription of the target transporter, NRAMP4, and (6) ultimately higher expression in roots; (7) a higher abundance of NRAMP4 along with other transporters such as OsYSL15, OsFRO2, and OsIRT2 facilitates iron transport through TF roots. (8) High iron (ferrous/ferric ion) is transported to the shoot from the roots. In contrast, (9) the iron concentration in WT seeds suppresses the formation of signalling molecules in roots, which in turn (10) activate accumulation of the four novel miRNAs in roots. (11) Elevated miRNAs inhibit NRAMP4 gene expression and (12) finally reduced transporter accumulation in WT roots. (13) Elevated amounts of iron are transported to seeds from flag leaves where no significant differences in transporter gene activation is recorded. (14) In WT seeds, OsNRAMP4, OsYSL15, OsFRO2, OsIRT1, and OsIRT2 are activated for (15) iron loading in grain that helps to maintain iron homeostasis. The arrows indicates activation of transporters, increased state of different transporters, and the step by step signal transduction mechanism. (This figure is available in colour at JXB online.)
